OptFlux repository model AraGEM: Valine, leucine and isoleucine degradation
Organism: Arabidopsis thaliana
32 reactions and 31 genes.

1. acetyl-CoA C-acyltransferase, putative / 3-ketoacyl-CoA thiolase, putative (R00238_m), EC 2.3.1.9
   2 Acetyl-CoA <-> CoA_m + Acetoacetyl-CoA  (mitochondrion)
   Genes: ACAT2 [AT5G48230]

2. acetyl-CoA C-acyltransferase, putative / 3-ketoacyl-CoA thiolase, putative (R00238_p), EC 2.3.1.9
   2 Acetyl-CoA <-> CoA + Acetoacetyl-CoA  (plastid)
   Genes: ACAT2 [AT5G48230]

3. acetyl-CoA C-acyltransferase, putative / 3-ketoacyl-CoA thiolase, putative (R00238_x), EC 2.3.1.9
   2 Acetyl-CoA <-> CoA_x + Acetoacetyl-CoA  (peroxisome)
   Genes: ACAT2 [AT5G48230]

4. branched-chain amino acid aminotransferase 1 / branched-chain amino acid transaminase 1 (BCAT1) (R01090_c), EC 2.6.1.6, 2.6.1.67
   L-Leucine + 2-Oxoglutarate_c <-> 4-Methyl-2-oxopentanoate + L-Glutamate_c  (cytosol)

5. 2-oxoisovalerate dehydrogenase, putative / 3-methyl-2-oxobutanoate dehydrogenase, putative / branched-chain alpha-keto acid dehydrogenase E1 alpha subunit, putative (R01702_c), EC 1.2.4.4
   4-Methyl-2-oxopentanoate + Lipoamide -> S-(3-Methylbutanoyl)-dihydrolipoamide + CO2_c  (cytosol)
   Genes: AT1G21400 or BCDH BETA1 [AT1G55510] or DIN4 [AT3G13450] or AT5G09300 or AT5G34780

6. branched chain alpha-keto acid dehydrogenase E2 subunit (din3) (R04097_c), EC 2.3.1.168
   S-(3-Methylbutanoyl)-dihydrolipoamide + CoA_c -> 3-Methylbutanoyl-CoA + Dihydrolipoamide  (cytosol)
   Genes: BCE2 [AT3G06850]

7. acyl-CoA dehydrogenase-related (R04095_c), EC 1.3.99.10, 1.3.99.3
   3-Methylbutanoyl-CoA + FAD -> 3-Methylcrotonyl-CoA + FADH2  (cytosol)
   Genes: IBR3 [AT3G06810] or IVD [AT3G45300]

8. enoyl-CoA hydratase/isomerase family protein (R04137_c), EC 4.2.1.17
   3-Hydroxyisovaleryl-CoA <-> 3-Methylcrotonyl-CoA + H2O_c  (cytosol)
   Genes: MFP2 [AT3G06860] or ECHIA [AT4G16210] or AT4G16800 or AIM1 [AT4G29010]

9. methylcrotonyl-CoA carboxylase alpha chain, mitochondrial / 3-methylcrotonyl-CoA carboxylase 1 (MCCA) (R04138_c), EC 6.4.1.4
   ATP_c + 3-Methylcrotonyl-CoA + HCO3- -> ADP_c + Orthophosphate_c + 3-Methylglutaconyl-CoA  (cytosol)
   Genes: MCCB [AT4G34030]

10. hydroxymethylglutaryl-CoA synthase / HMG-CoA synthase / 3-hydroxy-3-methylglutaryl coenzyme A synthase (R01978_c), EC 2.3.3.10
   (S)-3-Hydroxy-3-methylglutaryl-CoA + CoA_c <-> Acetyl-CoA + H2O_c + Acetoacetyl-CoA  (cytosol)
   Genes: HMGS [AT4G11820]

11. acetyl-CoA C-acyltransferase, putative / 3-ketoacyl-CoA thiolase, putative (R00238_c), EC 2.3.1.16, 2.3.1.9
   2 Acetyl-CoA <-> CoA_c + Acetoacetyl-CoA  (cytosol)
   Genes: PKT4 [AT1G04710] or PKT3 [AT2G33150] or ACAT2 [AT5G48230] or KAT5 [AT5G48880]

12. acetyl-CoA C-acyltransferase, putative / 3-ketoacyl-CoA thiolase, putative (R00927_c), EC 2.3.1.16
   CoA_c + 2-Methylacetoacetyl-CoA -> Propanoyl-CoA + Acetyl-CoA  (cytosol)
   Genes: PKT4 [AT1G04710] or PKT3 [AT2G33150] or KAT5 [AT5G48880]

13. hydroxymethylglutaryl-CoA lyase, putative / 3-hydroxy-3-methylglutarate-CoA lyase, putative / HMG-CoA lyase, putative (R01360_c), EC 4.1.3.4
   (S)-3-Hydroxy-3-methylglutaryl-CoA <-> Acetyl-CoA + Acetoacetate  (cytosol)
   Genes: AT2G26800

14. methylmalonate-semialdehyde dehydrogenase, putative (R00935_c), EC 1.2.1.27
   (S)-Methylmalonate semialdehyde + CoA_c + NAD+ -> Propanoyl-CoA + CO2_c + NADH + H+_c  (cytosol)
   Genes: ALDH6B2 [AT2G14170]

15. 6-phosphogluconate dehydrogenase NAD-binding domain-containing protein (R05066_c), EC 1.1.1.35
   (S)-3-Hydroxyisobutyrate + NAD+ <-> (S)-Methylmalonate semialdehyde + NADH + H+_c  (cytosol)
   Genes: MFP2 [AT3G06860] or AIM1 [AT4G29010]

16. aldehyde dehydrogenase, mitochondrial (ALDH3) (R03869_c), EC 1.2.1.3
   (S)-Methylmalonate semialdehyde + NAD+ + H2O_c -> Methylmalonate + NADH  (cytosol)
   Genes: ALDH2B7 [AT1G23800] or ALDH7B4 [AT1G54100] or ALDH2B4 [AT3G48000] or ALDH3I1 [AT4G34240]

17. branched chain alpha-keto acid dehydrogenase E2 subunit (din3) (R02662_c), EC 2.3.1.168
   S-(2-Methylpropanoyl)-dihydrolipoamide + CoA_c -> 2-Methylpropanoyl-CoA + Dihydrolipoamide  (cytosol)
   Genes: BCE2 [AT3G06850]

18. acyl-CoA dehydrogenase-related (R02661_c), EC 1.3.99.12, 1.3.99.2
   2-Methylpropanoyl-CoA + FAD -> 2-Methylprop-2-enoyl-CoA + FADH2  (cytosol)

19. enoyl-CoA hydratase/isomerase family protein (R04224_c), EC 4.2.1.17
   2-Methylprop-2-enoyl-CoA + H2O_c -> (S)-3-Hydroxyisobutyryl-CoA  (cytosol)
   Genes: MFP2 [AT3G06860] or ECHIA [AT4G16210] or AT4G16800 or AIM1 [AT4G29010]

20. branched chain alpha-keto acid dehydrogenase E2 subunit (din3) (R03174_c), EC 2.3.1.168
   S-(2-Methylbutanoyl)-dihydrolipoamide + CoA_c -> 2-Methylbutanoyl-CoA + Dihydrolipoamide  (cytosol)
   Genes: BCE2 [AT3G06850]

21. acyl-CoA dehydrogenase-related (R03172_c), EC 1.3.99.12, 1.3.99.2
   2-Methylbutanoyl-CoA + FAD -> 2-Methylbut-2-enoyl-CoA + FADH2  (cytosol)

22. enoyl-CoA hydratase/isomerase family protein (R04204_c), EC 4.2.1.17
   2-Methylbut-2-enoyl-CoA + H2O_c -> (2S,3S)-3-Hydroxy-2-methylbutanoyl-CoA  (cytosol)
   Genes: MFP2 [AT3G06860] or ECHIA [AT4G16210] or AT4G16800 or AIM1 [AT4G29010]

23. 2-oxoisovalerate dehydrogenase, putative / 3-methyl-2-oxobutanoate dehydrogenase, putative / branched-chain alpha-keto acid dehydrogenase E1 alpha subunit, putative (R07601_c), EC 1.2.4.4
   4-Methyl-2-oxopentanoate + Thiamin diphosphate_c -> 3-Methyl-1-hydroxybutyl-ThPP + CO2_c  (cytosol)
   Genes: AT1G21400 or BCDH BETA1 [AT1G55510] or DIN4 [AT3G13450] or AT5G09300 or AT5G34780

24. 2-oxoisovalerate dehydrogenase, putative / 3-methyl-2-oxobutanoate dehydrogenase, putative / branched-chain alpha-keto acid dehydrogenase E1 alpha subunit, putative (R07602_c), EC 1.2.4.4
   3-Methyl-1-hydroxybutyl-ThPP + Enzyme N6-(lipoyl)lysine -> [Dihydrolipoyllysine-residue (2-methylpropanoyl)transferase] S-(3-methylbutanoyl)dihydrolipoyllysine + Thiamin diphosphate_c  (cytosol)
   Genes: AT1G21400 or BCDH BETA1 [AT1G55510] or DIN4 [AT3G13450] or AT5G09300 or AT5G34780

25. 2-oxoisovalerate dehydrogenase, putative / 3-methyl-2-oxobutanoate dehydrogenase, putative / branched-chain alpha-keto acid dehydrogenase E1 alpha subunit, putative (R07599_c), EC 1.2.4.4
   3-Methyl-2-oxobutanoic acid + Thiamin diphosphate_c -> 2-Methyl-1-hydroxypropyl-ThPP + CO2_c  (cytosol)
   Genes: AT1G21400 or BCDH BETA1 [AT1G55510] or DIN4 [AT3G13450] or AT5G09300 or AT5G34780

26. 2-oxoisovalerate dehydrogenase, putative / 3-methyl-2-oxobutanoate dehydrogenase, putative / branched-chain alpha-keto acid dehydrogenase E1 alpha subunit, putative (R07600_c), EC 1.2.4.4
   2-Methyl-1-hydroxypropyl-ThPP + Enzyme N6-(lipoyl)lysine -> [Dihydrolipoyllysine-residue (2-methylpropanoyl)transferase] S-(2-methylpropanoyl)dihydrolipoyllysine + Thiamin diphosphate_c  (cytosol)
   Genes: AT1G21400 or BCDH BETA1 [AT1G55510] or DIN4 [AT3G13450] or AT5G09300 or AT5G34780

27. 2-oxoisovalerate dehydrogenase, putative / 3-methyl-2-oxobutanoate dehydrogenase, putative / branched-chain alpha-keto acid dehydrogenase E1 alpha subunit, putative (R07603_c), EC 1.2.4.4
   (S)-3-Methyl-2-oxopentanoic acid + Thiamin diphosphate_c -> 2-Methyl-1-hydroxybutyl-ThPP + CO2_c  (cytosol)
   Genes: AT1G21400 or BCDH BETA1 [AT1G55510] or DIN4 [AT3G13450] or AT5G09300 or AT5G34780

28. 2-oxoisovalerate dehydrogenase, putative / 3-methyl-2-oxobutanoate dehydrogenase, putative / branched-chain alpha-keto acid dehydrogenase E1 alpha subunit, putative (R07604_c), EC 1.2.4.4
   2-Methyl-1-hydroxybutyl-ThPP + Enzyme N6-(lipoyl)lysine -> [Dihydrolipoyllysine-residue (2-methylpropanoyl)transferase] S-(2-methylbutanoyl)dihydrolipoyllysine + Thiamin diphosphate_c  (cytosol)
   Genes: AT1G21400 or BCDH BETA1 [AT1G55510] or DIN4 [AT3G13450] or AT5G09300 or AT5G34780

29. branched-chain amino acid aminotransferase 1 / branched-chain amino acid transaminase 1 (BCAT1) (R01214_c), EC 2.6.1.6
   L-Valine + 2-Oxoglutarate_c <-> 3-Methyl-2-oxobutanoic acid + L-Glutamate_c  (cytosol)

30. 2-oxoisovalerate dehydrogenase, putative / 3-methyl-2-oxobutanoate dehydrogenase, putative / branched-chain alpha-keto acid dehydrogenase E1 alpha subunit, putative (R01701_c), EC 1.2.4.4, 2.3.1.-
   3-Methyl-2-oxobutanoic acid + Lipoamide -> S-(2-Methylpropanoyl)-dihydrolipoamide + CO2_c  (cytosol)
   Genes: AT1G21400 or BCDH BETA1 [AT1G55510] or DIN4 [AT3G13450] or CTF7 [AT4G31400] or AT5G09300 or AT5G34780

31. branched-chain amino acid aminotransferase (R02198_c), EC 2.6.1.42
   L-Isoleucine + 2-Oxoglutarate_c -> 3-Methyl-2-oxopentanoate + L-Glutamate_c  (cytosol)
   Genes: BCAT-2 [AT1G10070] or BCAT7 [AT1G50090] or AT1G50110 or BCAT4 [AT3G19710] or BCAT3 [AT3G49680] or ADCL [AT5G57850]

32. 2-oxoisovalerate dehydrogenase, putative / 3-methyl-2-oxobutanoate dehydrogenase, putative / branched-chain alpha-keto acid dehydrogenase E1 alpha subunit, putative (R04225_c), EC 1.2.4.4
   3-Methyl-2-oxopentanoate + Lipoamide -> S-(2-Methylbutanoyl)-dihydrolipoamide + CO2_c  (cytosol)
   Genes: AT1G21400 or BCDH BETA1 [AT1G55510] or DIN4 [AT3G13450] or AT5G09300 or AT5G34780

Genes: PKT4, PKT3, ACAT2, KAT5, ALDH6B2, AT2G26800, AT1G21400, BCDH BETA1, DIN4, CTF7, AT5G09300, AT5G34780, HMGS, BCAT-2, BCAT7, AT1G50110, BCAT4, BCAT3, ADCL, BCE2, ALDH2B7, ALDH7B4, ALDH2B4, ALDH3I1, IBR3, IVD, MFP2, ECHIA, AT4G16800, AIM1, MCCB